Variant: CD46 mutation
KEGG variant 4179v1, Homo sapiens
Type: Loss of function
Gene: CD46  membrane cofactor protein isoform 1 precursor

Variations:
- mutations; OmimVar: 120920

Networks:
- Complement cascade (nt06513)

Diseases:
- Atypical hemolytic uremic syndrome (H01434)

References:
- Avila Bernabeu AI et al. Atypical Hemolytic Uremic Syndrome: New Challenges in the Complement Blockage Era. Nephron 144:537-549 (2020) doi:10.1159/000508920
